Reaction: 3-hydroxyindolin-2-one (MNXM1367396) + a reduced flavin (MNXM728238) + O2 (MNXM735438) = 2-hydroxy-2H-1,4-benzoxazin-3(4H)-one (MNXM1426) + an oxidized flavin (MNXM729100) + H2O (WATER)
Not balanced or not checked.
Compounds:
- 3-hydroxyindolin-2-one (MNXM1367396; chebi:28536), C8H7NO2, charge 0, SMILES O=C1NC2=C(C=CC=C2)C1O
- a reduced flavin (MNXM728238; chebi:62787), C12H11N4O2*, charge 0, SMILES [*]N1C2=CC(C)=C(C)C=C2NC2=C1NC(=O)NC2=O
- O2 (MNXM735438; chebi:15379), O2, charge 0, SMILES O=O
- 2-hydroxy-2H-1,4-benzoxazin-3(4H)-one (MNXM1426; chebi:63559), C8H7NO3, charge 0, SMILES O=C1NC2=C(C=CC=C2)OC1O
- an oxidized flavin (MNXM729100; chebi:60531), C12H8N4O2*, charge -1, SMILES [*]N1C2=CC(C)=C(C)C=C2N=C2C(=O)[N-]C(=O)N=C21
- H2O (WATER; mnx:WATER), H2O, charge 0, SMILES [H]O[H]

The same reaction in each source database:
- MetaCyc: 3-hydroxyindolin-2-one + dioxygen + a reduced [NADPH-hemoprotein reductase] => HBOA + an oxidized [NADPH-hemoprotein reductase] + H2O

Names: 3-hydroxyindolin-2-one monooxygenase
EC numbers: 1.14.14.109 (3-hydroxyindolin-2-one monooxygenase)
Source identifiers: MetaCyc RXN-6683
MetaNetX MNXR121870
